Organism: Homo sapiens

Regulation collected from pathway and interaction resources:
- RAD18 (E3 ubiquitin-protein ligase RAD18) activates [this gene product] [SPIKE; PMID 19396164]
- ESR1 (Estrogen receptor) regulates transcription of [this gene product] [HTRIdb; PMID 18414489]
- hsa-miR-15a-5p targets the mRNA of [this gene product] [miRecords; PMID 18362358]
- hsa-miR-16 targets the mRNA of [this gene product] [miRecords; PMID 18362358]
- Small molecules without a cited paper, each acts on [this gene product]: 135565082, 15951529, 23725625, 24958200, 3385, 36314, 9931954 [CancerDrugsDB]
- Binding partners, no direction known: RAD51 [HINT, HPRD, IntAct, SPIKE; PMID 16395335, 24141787, 12427746, 15065660]; RAD51B [BioGRID, HINT, HPRD, IntAct, Lit-BM-17, SPIKE; PMID 11751636, 11744692, 11751635, 11842113, 12427746, 14595808, 14704354, 15115758, 15126333, 24141787, 28864920, 30836272, 33961781, 34591612, 37344587, 37344589, 9469824]; RAD51D [HINT, HPRD, IntAct, Lit-BM-17, SPIKE; PMID 10749867, 11751635, 11842113, 14704354, 24141787, 27161866, 33961781, 37344587, 37344589, 11744692]; XRCC2 [HINT, IntAct; PMID 11842113, 24141787, 33961781, 37344587, 37344589]; XRCC3 [HINT, HPRD, IntAct, Lit-BM-17, SPIKE; PMID 11331762, 11459987, 11744692, 11751635, 11842113, 12853621, 14704354, 15037616, 15115758, 15126333, 17114795, 24005329, 24141787, 26496610, 28864920, 34591612, 9469824, 16189514]

Intercellular roles and location: intracellular

Target: RAD51C
Identifier: O43502
Protein name: DNA repair protein RAD51 homolog 3